Organism: Petrotoga mobilis SJ95
Source: RegPrecise 3
Regulator type: Transcription factor
Regulation mode: repressor
Size: 11 genes in 4 operons
Method: comparative genomics reconstruction; positions are relative to the first gene's start codon

Regulated operons:
- hycD. Site: TTGAGAAATTTTACACAA at -31 (score 4.9). Genes: hycD (Pmob_1149): NAD-reducing Fe-hydrogenase, subunit HycD (EC 1.12.7.2).
- hycA-hycC. Site: TAGTGAAAATATTAACAA at -36 (score 5.4). Genes: hycA (Pmob_1151): NAD-reducing Fe-hydrogenase, subunit HycA (EC 1.12.7.2); hycC (Pmob_1150): NAD-reducing Fe-hydrogenase, subunit HycC (EC 1.12.7.2).
- gap-pgk. Site: aaGaGAAAAaaaTaACAA at -43 (score 4.6). Genes: gap (Pmob_1445): NAD-dependent glyceraldehyde-3-phosphate dehydrogenase (EC 1.2.1.12); pgk (Pmob_1444): Phosphoglycerate kinase (EC 2.7.2.3).
- Pmob_0728-Pmob_0727-hycA-hycB-hycC-hycD. Site: ATGTGAATATTTTCACAA at -133 (score 5.3). Genes: Pmob_0728: oxidoreductase domain protein; Pmob_0727: oxidoreductase domain protein; hycA (Pmob_0726): NAD-reducing Fe-hydrogenase, subunit HycA (EC 1.12.7.2); hycB (Pmob_0725): NAD-reducing Fe-hydrogenase, subunit HycB (EC 1.12.7.2); hycC (Pmob_0724): NAD-reducing Fe-hydrogenase, subunit HycC (EC 1.12.7.2); hycD (Pmob_0723): NAD-reducing Fe-hydrogenase, subunit HycD (EC 1.12.7.2).

Regulon: Rex regulon
Biological process: Energy metabolism
Effector: NADH
Regulator family: Rex
Regulator locus tag: Pmob_0343
Regulog: Rex - Thermotogales
